MNXR137944: 3 methylbutanal transport extracellular

Reaction: 3-methylbutanal (MNXM1711) [side 1] = 3-methylbutanal (MNXM1711) [side 2]
Mass and charge balanced. Transport between compartments.
Compounds:
- 3-methylbutanal (MNXM1711; chebi:16638), C5H10O, charge 0, SMILES CC(C)CC=O

The same reaction in each source database:
- BiGG 3MBALDt (3 methylbutanal transport extracellular): 3 Methylbutanal C5H10O [extracellular] = 3 Methylbutanal C5H10O [cytosol]
- BiGG 3MBALDtm (3 methylbutanal transport mitochondrial): 3 Methylbutanal C5H10O [mitochondrion] = 3 Methylbutanal C5H10O [cytosol]
- BiGG EX_3mbald_e (3 Methylbutanal exchange): 3 Methylbutanal C5H10O [model boundary] = 3 Methylbutanal C5H10O [extracellular]
- ModelSEED rxn13201 (3-methylbutanal transport (extracellular); 3-methylbutanal transport; 3MBALDt): 3-Methylbutanal [inside] = 3-Methylbutanal [outside]
- ModelSEED rxn13202 (3-methylbutanal transport (mitochondrial); 3-methylbutanal transport; 3MBALDtm): 3-Methylbutanal [inside] = 3-Methylbutanal [outside]
